Relations of Homo sapiens LINC01310 in Comparative Toxicogenomics Database, through Pathway Commons

LINC01310 is affected by gold molecular entity [PMID 34973136]; propanal [PMID 26079696].